Glucuronides
Mus musculus, Comparative Toxicogenomics Database, MeSH D020719

Interactions in context:
- androsterone glucuronide inhibits the reaction [KL protein results in increased hydrolysis of Glucuronides] (PMID 14701853)
- Dehydroepiandrosterone analog inhibits the reaction [KL protein results in increased hydrolysis of Glucuronides] (PMID 14701853)
- estradiol-3-glucuronide inhibits the reaction [KL protein results in increased hydrolysis of Glucuronides] (PMID 14701853)
- estriol 3-glucuronide inhibits the reaction [KL protein results in increased hydrolysis of Glucuronides] (PMID 14701853)
- estrone-3-glucuronide inhibits the reaction [KL protein results in increased hydrolysis of Glucuronides] (PMID 14701853)
- KL protein results in increased hydrolysis of Glucuronides (PMID 14701853)
- pregnanediol-3 alpha-glucuronide inhibits the reaction [KL protein results in increased hydrolysis of Glucuronides] (PMID 14701853)
- Taurocholic Acid inhibits the reaction [KL protein results in increased hydrolysis of Glucuronides] (PMID 14701853)
- testosterone glucuronate inhibits the reaction [KL protein results in increased hydrolysis of Glucuronides] (PMID 14701853)
